Reaction: UDPglucose + Coniferyl alcohol <-> UDP + Coniferin (SABIO-RK)
Pathways: Biosynthesis of secondary metabolites; Phenylpropanoid biosynthesis
KEGG Reaction: R02594
MetaNetX Reaction: MNXR152098
MetaCyc Reaction: 2.4.1.111-RXN

Arabidopsis thaliana: coniferyl-alcohol glucosyltransferase (EC 2.4.1.111).
  UDPglucose + Coniferyl alcohol => UDP + Coniferin; recombinant; pH 7, 30 °C; concentration(Coniferyl alcohol) 0 to 0.0005 M, kcat 3.17 s^-1, Km(Coniferyl alcohol) 6e-05 M, concentration(unknown compound) 0.001 mg/ml, concentration(UDPglucose) 0.005 M, kcat/Km(Coniferyl alcohol) 5.283e+04 M^-1 s^-1
  Coniferyl alcohol + UDPglucose => UDP + Coniferin; rate law Michaelis-Menten; recombinant; pH 7, 20 °C; concentration(UDPglucose) 0.01 M, concentration(unknown compound) 0.001 mg/ml, Vmax 0.0001124 katal g^-1, concentration(Coniferyl alcohol) 0 to 0.001 M, Km(Coniferyl alcohol) 0.00026 M